# Kcnc3 (potassium voltage gated channel, Shaw-related subfamily, member 3)

Organism: Mus musculus
Source: PhosphoSitePlus regulatory sites

Modified sites with a known effect (2):
- S3 phosphorylation: _____MLsSVCVWSF | domain Potassium_chann | function: activity, inhibited | PMID 18539595
- S9 phosphorylation: LSSVCVWsFRGRQGT | domain Potassium_chann | function: activity, inhibited | PMID 18539595

Protein type: Membrane protein, integral; Membrane protein, multi-pass
UniProt: Q63959
